# Abscission zone, floral abscission zone

Organism: Arabidopsis thaliana
Source: GreenCells
Tissue: floral abscission zone

Published markers (5):
- QRT2 (Pectin lyase-like superfamily protein): QRT2; https://doi.org/10.1101/2022.07.14.500021
- PGAZAT (polygalacturonase ADPG2-like protein): PGAZAT; https://doi.org/10.1101/2022.07.14.500021
- HAE (Leucine-rich receptor-like protein kinase family protein): HAESA; https://doi.org/10.1101/2022.07.14.500021
- IDA (Putative membrane lipoprotein): IDA; https://doi.org/10.1101/2022.07.14.500021
- HSL2 (HAESA-like 2): HSL2; https://doi.org/10.1101/2022.07.14.500021
